Ortholog: small nucleolar RNA SNORD82
KEGG ortholog K27133
Symbol: SNORD82, U82

Functional classification
  KEGG Orthology (KO) > Brite Hierarchies > Protein families: genetic information processing > Ribosome biogenesis
  KEGG Orthology (KO) > Brite Hierarchies > RNA family > Non-coding RNAs
  Ribosome biogenesis > Related small nucleolar RNAs > Box C/D snoRNAs > SnoRNAs act as guides for 2'-O-ribose methylation
  Non-coding RNAs > Small nucleolar RNA

Genes in model organisms
  Homo sapiens (human): SNORD82
  Mus musculus (house mouse): Snord82
  Rattus norvegicus (rat): Snord82

References
  Duga S et al. The intron-containing L3 ribosomal protein gene (RPL3): sequence analysis and identification of U43 and of two novel intronic small nucleolar RNAs. Biochim Biophys Acta 1490:225-36 (2000) PMID:10684968
